# Cyclic amidine
KEGG compound C06059

[Reactions]
- Carbamoyl phosphate <=> Cyclic amidine (R01400)

[Comment]
- Generic compound in reaction hierarchy

[Cross-references]
- PubChem:
